S-adenosylmethioninamine biosynthesis in Salmonella arizonae (strain ATCC BAA-731 / CDC346-86 / RSK2980)

Class: Amine and polyamine biosynthesis

Sub-pathway: S-adenosylmethioninamine from S-adenosyl-L-methionine
Step 1 of 1: S-adenosylmethionine decarboxylase proenzyme, gene speD (SARI_02829), UniProt A9MPN4, EC 4.1.1.50
  S-adenosyl-L-methionine + H(+) = S-adenosyl 3-(methylsulfanyl)propylamine + CO2 [RHEA:15981]
  Cofactors: pyruvate
  Evidence for the pathway: by sequence model
